Reaction: PMF [side 1] + inosine [side 2] = PMF [side 2] + inosine [side 1]
Mass and charge balanced. Transport between compartments.
Compounds:
- PMF (MNXM01; mnx:PMF), H, charge 1, SMILES [H+]
- inosine (MNXM1103335; chebi:17596), C10H12N4O5, charge 0, SMILES OC[C@H]1O[C@@H](N2C=NC3=C2N=CN=C3O)[C@H](O)[C@@H]1O

The same reaction in each source database:
- BiGG: H+ [cytosol] + Inosine [periplasm] = Inosine [cytosol] + H+ [periplasm]
- MetaCyc: inosine [inside] + H+ [outside] <=> inosine [outside] + H+ [inside]
- Rhea: inosine(in) + H(+)(out) = inosine(out) + H(+)(in)
- ModelSEED: H+ [outside] + Inosine [inside] = H+ [inside] + Inosine [outside]

Names: Inosine transport out via proton antiport (perisplasm); inosine:proton antiport; transport of inosine; RXN0-18.cp

Source identifiers: BiGG INSt3pp, MetaCyc RXN0-18, Rhea 29211, ModelSEED rxn28604
MetaNetX MNXR189339
